# (R)-6-hydroxynicotine:oxygen oxidoreductase
KEGG reaction R07170

Equation:
(R)-6-Hydroxynicotine + H2O + Oxygen <=> 6-Hydroxypseudooxynicotine + Hydrogen peroxide

Compounds:
- H2O (C00001, H2O)
- Oxygen (C00007, O2)
- Hydrogen peroxide (C00027, H2O2)
- 6-Hydroxypseudooxynicotine (C01297, C10H14N2O2)
- (R)-6-Hydroxynicotine (C03043, C10H14N2O)

Substrate-product pairs:
- 6-Hydroxypseudooxynicotine / (R)-6-Hydroxynicotine (RC00875)
- Oxygen / Hydrogen peroxide (RC02755)

Enzymes:
- (R)-6-hydroxynicotine oxidase (EC 1.5.3.6)

Orthologs:
- (R)-6-hydroxynicotine oxidase (6-hdno, K19890)

Comment:
- two-step reaction (see R13644+R13643)

Cross-references:
- RHEA: 10015
